# eaeH-insE1EF1F1

Organism: Escherichia coli K-12 MG1655
Source: RegulonDB 14.5
Location: 314357-316453, forward strand
Promoter sequences: the transcription start is the capital letter

Genes in order:
1. eaeH (b0297): putative porin domain-containing protein EaeH
2. insE1 (b0298): IS3 element protein InsE
3. insEF1 (None): IS3 element transposase
4. insF1 (b0299): IS3 element protein InsF

Transcription units:
- eaeH, insE1, insEF1, insF1. Weak evidence.
